Pathway figure: WNT signaling network
Paper: WNT Signaling: an Emerging Mediator of Cancer Cell Metabolism?. Victoria Sherwood. Mol Cell Biol. 2015 Jan;35(1):2-10. PMC4295378, F1
Text mining of the figure suggests these Homo sapiens genes: RHOA, APC, CTNNB1, NLK, CRP

Caption: Overview of the WNT signaling network. WNT ligands signal via a number of intracellular pathways in a highly tissue context-dependent manner. In the “off” state, WNT signaling is inhibited (left of the broken line). Extracellularly, this occurs through secreted frizzled receptor-related protein (SFRP) sequestering of WNT ligands to inhibit both canonical (β-catenin-dependent) and noncanonical (β-catenin-independent) WNT signaling. Dickkopf (DKK) is an extracellular antagonist of the LRP5/6 receptor, which is specific to the canonical WNT pathway. For the canonical pathway, in the absence of a WNT ligand, β-catenin levels in the cell are kept low (except at adherens junctions, where β-catenin exists in a cadherin-bound pool at the cell membrane) by a multiprotein destruction complex. The destruction complex binds and phosphorylates β-catenin, targeting it for polyubiquitination and proteasome-mediated degradation. In the presence of WNT ligands, the signaling network becomes activated (right of the broken line). In the canonical WNT pathway, WNT ligands bind to the FZD receptors (large seven-transmembrane domain receptors; blue/brown in schematic) and LRP5/6 coreceptors to activate DVL. DVL inactivates the destruction complex, which in reality occurs through recruitment of the scaffold protein axin to the cytoplasmic tail of LRP5/6, preventing β-catenin degradation. Following inactivation of the destruction complex, cytoplasmic levels of β-catenin rise and the protein is eventually translocated to the nucleus, where it associates with TCF/LEF transcription factors to control the expression of WNT target genes such as the c-Myc gene. Noncanonical WNT signaling consists of two main pathways, the WNT/Ca2+ and WNT/PCP pathways. Both of these pathways involve WNT ligand binding of FZD receptors (also involving coreceptors; not shown) and subsequent activation of DVL. In the WNT/Ca2+pathway, intracellular Ca2+ levels increase following WNT-induced activation of phospholipase C, resulting in inositol 1,4,5-triphosphate-3 (IP3) generation and subsequent Ca2+ release from intracellular stores. Increased Ca2+ levels result in activation of Ca2+-dependent enzymes and subsequent NFAT-mediated gene activation and inhibition of TCF gene transcription through activated NLK. The WNT/PCP pathway involves WNT-mediated activation of the small GTPase RhoA, which activates Rho-associated kinase (ROCK) to remodel the cytoskeleton and regulate cell movement and tissue polarity. Red arrows represent inhibition, green arrows represent activation, gray arrows represent translocation, and broken green arrows represent second-messenger signaling. See the text for additional details.
